MNXR191476: reaction in the MetaNetX namespace

Reaction: 2 Hydrogen oxide (MNXM1108316) + dGTP (MNXM344) = 8-Oxo-dGTP (MNXM1363617) + H2O (WATER)
Mass and charge balanced.
Compounds:
- Hydrogen oxide (MNXM1108316; seedM:cpd17154), HO, charge 0, SMILES [H]O
- dGTP (MNXM344; chebi:61429), C10H12N5O13P3, charge -4, SMILES NC1=NC2=C(N=CN2[C@H]2C[C@H](O)[C@@H](COP(=O)([O-])OP(=O)([O-])OP(=O)([O-])[O-])O2)C(=O)N1
- 8-Oxo-dGTP (MNXM1363617; seedM:cpd21206), C10H12N5O14P3, charge -4, SMILES NC1=NC(=O)C2=C(N1)N([C@H]1C[C@H](O)[C@@H](COP(=O)([O-])OP(=O)([O-])OP(=O)([O-])O)O1)C(=O)[N-]2
- H2O (WATER; mnx:WATER), H2O, charge 0, SMILES [H]O[H]

The same reaction in each source database:
- ModelSEED rxn40973: dGTP + 2 Hydrogen oxide = H2O + H+ + 8-oxo-7,8-dihydro-2'-dGTP
